EC 2.6.1.105: lysine-8-amino-7-oxononanoate transaminase (BRENDA)
Reaction: L-lysine + 8-Amino-7-oxononanoate = (S)-2-amino-6-oxohexanoate + 7,8-diaminononanoate
Class: Transferases > Transferring nitrogenous groups > Transaminases
Synonyms: bioA, bioK, DAPA aminotransferase
MetaCyc pathways: biotin biosynthesis from 8-amino-7-oxononanoate II

Protein:
- bioK (P53555); Bacillus subtilis, Bacillus subtilis 168 [Van Arsdell 2005, Dey 2010]

Natural substrates and products:
- L-lysine + 8-amino-7-oxononanoate -> (S)-2-amino-6-oxohexanoate + 7,8-diaminononanoate (the enzyme participates in the pathway for biotin biosynthesis; product: (S)-2-amino-6-oxohexanoate i.e. L-2-aminoadipate 6-semialdehyde i.e. L-allysine); Bacillus subtilis, Bacillus subtilis 168 [Van Arsdell 2005]

Substrates and products:
- presence of substrate stabilizes the loop region of the active site; Bacillus subtilis, Bacillus subtilis 168 [Dey 2010]
- L-lysine + 8-amino-7-oxononanoate -> (S)-2-amino-6-oxohexanoate + 7,8-diaminononanoate (higly specific for L-lysine as amino donor; product: (S)-2-amino-6-oxohexanoate i.e. L-2-aminoadipate 6-semialdehyde i.e. L-allysine); Bacillus subtilis, Bacillus subtilis 168 [Van Arsdell 2005]

Cofactors:
- pyridoxal 5'-phosphate; Bacillus subtilis [Van Arsdell 2005]

Inhibitors (-):
- 8-Amino-7-oxononanoate; Bacillus subtilis [Van Arsdell 2005]

KM:
- 2 mM for L-lysine (pH 8.3, 37°C); Bacillus subtilis [Van Arsdell 2005]
- 25 mM for 8-Amino-7-oxononanoate (pH 8.3, 37°C); Bacillus subtilis [Van Arsdell 2005]

Function:
- physiological function (the enzyme participates in the pathway for biotin biosynthesis); Bacillus subtilis [Van Arsdell 2005]

pH optimum:
- 8.3 (assay at); Bacillus subtilis [Van Arsdell 2005]

Temperature optimum:
- 37 °C (assay at); Bacillus subtilis [Van Arsdell 2005]

Crystal structure:
- to 2.2 A resolution, by molecular replacement. The overall structure is similar to its Mycobacterium tubrculosis and Escherichia coli counterparts, EC 2.6.1.62. Unlike the counterparts, a large part of the active site, i.e. Lys143-Glu172, is completely disordered in both chains. The substrate stabilizes the loop region of the Bacillus subtilis active site; Bacillus subtilis [Dey 2010]

Names used:
- bioA; Bacillus subtilis [Dey 2010]
- bioA (gene name, ambiguous); Bacillus subtilis [Van Arsdell 2005]
- bioK; Bacillus subtilis [Van Arsdell 2005]
- DAPA aminotransferase (ambiguous); Bacillus subtilis [Van Arsdell 2005]

References:
[Van Arsdell 2005] Van Arsdell, S.W.; Perkins, J.B.; Yocum, R.R.; Luan, L.; Howitt, C.L.; Chatterjee, N.P.; Pero, J.G. Removing a bottleneck in the Bacillus subtilis biotin pathway: bioA utilizes lysine rather than S-adenosylmethionine as the amino donor in the KAPA-to-DAPA reaction (2005), Biotechnol. Bioeng., 91, 75-83.
[Dey 2010] Dey, S.; Lane, J.M.; Lee, R.E.; Rubin, E.J.; Sacchettini, J.C. Structural characterization of the Mycobacterium tuberculosis biotin biosynthesis enzymes 7,8-diaminopelargonic acid synthase and dethiobiotin synthetase (2010), Biochemistry, 49, 6746-6760.